MNXR156453: Exchange of 18R-Hydroxy-5Z,8Z,11Z,14Z,16E-Eicosapentaenoic Acid

Reaction: (18R)-hydroxy-(5Z,8Z,11Z,14Z,16E)-eicosapentaenoate [side 1] = (18R)-hydroxy-(5Z,8Z,11Z,14Z,16E)-eicosapentaenoate [side 2]
Mass and charge balanced. Transport between compartments.
Compounds:
- (18R)-hydroxy-(5Z,8Z,11Z,14Z,16E)-eicosapentaenoate (MNXM730433; chebi:90818), C20H29O3, charge -1, SMILES CC[C@@H](O)/C=C/C=C\C/C=C\C/C=C\C/C=C\CCCC(=O)[O-]

The same reaction in each source database:
- BiGG EX_CE7090_e (Exchange of 18R-Hydroxy-5Z,8Z,11Z,14Z,16E-Eicosapentaenoic Acid): 18R-HEPE [model boundary] = 18R-HEPE [extracellular]
